MNXR163283: Hydrolysis of 1-Gamma-Linolenoyl-Cholesterol, Cholesterol-Ester (18:3, Delta 6, 9, 12)

Reaction: (6Z,9Z,12Z-octadecatrienoyl)-cholesterol + H2O = H(+) + (6Z,9Z,12Z)-octadecatrienoate + cholesterol
Mass and charge balanced.
Compounds:
- (6Z,9Z,12Z-octadecatrienoyl)-cholesterol (MNXM1371348; chebi:88756), C45H74O2, charge 0, SMILES CCCCC/C=C\C/C=C\C/C=C\CCCCC(=O)O[C@H]1CC[C@@]2(C)C(=CC[C@H]3[C@@H]4CC[C@H]([C@H](C)CCCC(C)C)[C@@]4(C)CC[C@@H]32)C1
- H2O (WATER; mnx:WATER), H2O, charge 0, SMILES [H]O[H]
- H(+) (MNXM1; mnx:PROTON), H, charge 1, SMILES [H+]
- (6Z,9Z,12Z)-octadecatrienoate (MNXM3995; chebi:32391), C18H29O2, charge -1, SMILES CCCCC/C=C\C/C=C\C/C=C\CCCCC(=O)[O-]
- cholesterol (MNXM726122; chebi:16113), C27H46O, charge 0, SMILES CC(C)CCC[C@@H](C)[C@H]1CC[C@H]2[C@@H]3CC=C4C[C@@H](O)CC[C@]4(C)[C@H]3CC[C@]12C

The same reaction in each source database:
- BiGG XOLEST183CEH (Hydrolysis of 1-Gamma-Linolenoyl-Cholesterol, Cholesterol-Ester (18:3, Delta 6, 9, 12)): Chsterol c + H+ + Gamma-linolenic acid = H2O H2O + 1-Gamma-Linolenoyl-Cholesterol, Cholesterol-Ester (18:3, Delta 6, 9, 12)
- VMH XOLEST183CEH: Water + 1-Gamma-Linolenoyl-Cholesterol, Cholesterol-Ester (18:3, Delta 6, 9, 12) => h + cholesterol + gamma-linolenate
